Pathway figure: Innate type 1 immune response, but not IL-17 cells control tuberculosis infection
Paper: Innate type 1 immune response, but not IL-17 cells control tuberculosis infection. Noria Segueni, et al. Biomed J. 2021 Apr;44(2):165-171. PMC8178558, F1
Automatic matches of the figure's words to Homo sapiens gene names (unchecked): DDX41, CGAS, TBK1, IRF3

Caption: Scheme of the DNA sensing pathway in cGAS-STING in dendritic cells and macrophages. In dendritic cells silica induces mitochondrial stress with the release of mtDNA activating the cGAS-STING pathway and release of type I interferons (IFNI), IL-1β, TNFα and IL-6 causing inflammation. In macrophage cell-free DNA released by phagocytosis of dead cells in response to silica particles activate in addition to cGAS, alternative DNA sensors such as IFI284 and DDX41, with the release of inflammatory mediators as reported [].
